Organism: Homo sapiens
Source: CollecTRI2
Regulator class: other regulator or complex
Content: signed links from curated resources and from text mining of abstracts (ExTRI2); counts in brackets are statements of an increase or a decrease

Activated targets (1):
- FBN1 (fibrillin 1): SIGNOR (2 up, 0 down); PMID 17200203

Regulator: DCN (decorin)
